MNXR155721: Formation of deoxy-fluvastatin-dinor

Reaction: NADH (MNXM10) + acetyl-CoA (MNXM1104266) + H(+) (MNXM1) + H2O2 (MNXM732620) + Deoxy-fluvastatin-dinor (MNXM744687) = CoA (MNXM727276) + Fluvastatin (MNXM744699) + NAD(+) (MNXM8) + H2O (WATER)
Mass and charge balanced.
Compounds:
- NADH (MNXM10; chebi:57945), C21H27N7O14P2, charge -2, SMILES NC(=O)C1=CN([C@@H]2O[C@H](COP(=O)([O-])OP(=O)([O-])OC[C@H]3O[C@@H](N4C=NC5=C4N=CN=C5N)[C@H](O)[C@@H]3O)[C@@H](O)[C@H]2O)C=CC1
- acetyl-CoA (MNXM1104266; chebi:57288), C23H34N7O17P3S, charge -4, SMILES CC(=O)SCCNC(=O)CCNC(=O)[C@H](O)C(C)(C)COP(=O)([O-])OP(=O)([O-])OC[C@H]1O[C@@H](N2C=NC3=C2N=CN=C3N)[C@H](O)[C@@H]1OP(=O)([O-])[O-]
- H(+) (MNXM1; mnx:PROTON), H, charge 1, SMILES [H+]
- H2O2 (MNXM732620; chebi:16240), H2O2, charge 0, SMILES [H]OO[H]
- Deoxy-fluvastatin-dinor (MNXM744687; biggM:deoxfvs), C22H21FNNaO2, charge 0, SMILES CC(C)N1C2=CC=CC=C2C(C2=CC=C(F)C=C2)=C1C=CCCC(=O)O[Na]
- CoA (MNXM727276; chebi:57287), C21H32N7O16P3S, charge -4, SMILES CC(C)(COP(=O)([O-])OP(=O)([O-])OC[C@H]1O[C@@H](N2C=NC3=C2N=CN=C3N)[C@H](O)[C@@H]1OP(=O)([O-])[O-])[C@@H](O)C(=O)NCCC(=O)NCCS
- Fluvastatin (MNXM744699; biggM:fvs), C24H25FNNaO4, charge 0, SMILES CC(C)N1C2=CC=CC=C2C(C2=CC=C(F)C=C2)=C1C=CC(O)CC(O)CC(=O)O[Na]
- NAD(+) (MNXM8; chebi:57540), C21H26N7O14P2, charge -1, SMILES NC(=O)C1=CC=C[N+]([C@@H]2O[C@H](COP(=O)([O-])OP(=O)([O-])OC[C@H]3O[C@@H](N4C=NC5=C4N=CN=C5N)[C@H](O)[C@@H]3O)[C@@H](O)[C@H]2O)=C1
- H2O (WATER; mnx:WATER), H2O, charge 0, SMILES [H]O[H]

The same reaction in each source database:
- BiGG DEOXFVShc (Formation of deoxy-fluvastatin-dinor): Acetyl-CoA + Hydrogen peroxide + H+ + Nicotinamide adenine dinucleotide - reduced + Deoxy-fluvastatin-dinor = Coenzyme A + H2O H2O + Nicotinamide adenine dinucleotide + Fluvastatin
